WASF3: innate immunity interactions
Curated in InnateDB. Organism: Homo sapiens.

WASF3 physically interacts with PIK3R1 (physical interaction). coimmunoprecipitation, epithelial cell, breast adenocarcinoma cell line, PMID 15826941; anti tag coimmunoprecipitation, epithelial cell, breast adenocarcinoma cell line, PMID 15826941